PRG2
Organism: Homo sapiens
Identifier: P13727
Protein name: Bone marrow proteoglycan

Regulation collected from pathway and interaction resources:
- AKT1 (RAC-alpha serine/threonine-protein kinase) acts on PRG2 [HPRD, PhosphoPoint; PMID 10698680, 11278835, 11445557, 11546794, 12149249, 12176337, 14500673, 9736715]
- PRKCZ (Protein kinase C zeta type) acts on PRG2 [HPRD, PhosphoPoint; PMID 10357815, 11222751, 14500673, 9748166]
- EPX (Eosinophil peroxidase) activates PRG2 [SIGNOR; PMID 18694936]
- GATA1 (Erythroid transcription factor) induces transcription of PRG2 [ExTRI, NTNU.Curated, TFactS, TRRUST, DoRothEA confidence D; PMID 10438731, 12202480, 9558404]
- GATA2 (Endothelial transcription factor GATA-2) represses transcription of PRG2 [ExTRI, NTNU.Curated, TRRUST, DoRothEA confidence D; PMID 10438731, 9558404]
- CEBPE (CCAAT/enhancer-binding protein epsilon) represses transcription of PRG2 [TRRUST, DoRothEA confidence D; PMID 12202480]
- SPI1 (Transcription factor PU.1) induces transcription of PRG2 [TRRUST, DoRothEA confidence D; PMID 12202480]
- Binding partners, no direction known: AGT [HPRD, SPIKE; PMID 7539791, 16189514]; CHD3 [HPRD, SPIKE; PMID 16169070]; CSF2 [HPRD, InnateDB; PMID 7727786]; PAPPA [BioGRID, HINT, HPRD; PMID 10913121, 12421832, 7685339, 36550107]

Intercellular roles and location: ecm, extracellular, intracellular, secreted